A biosynthetic gene cluster
Organism: Streptomyces fimbriatus (NCBI taxon 68197)
Biosynthetic class: other
Locus: MF372757.1, positions 1-24025
Annotation: completeness unknown, quality questionable.

Genes, in cluster order
- sepR (AVM80401.1; 285 aa, - strand): SepR. predicted role: regulatory
- sepA (AVM80384.1; 174 aa, + strand): SepA
- sepB (AVM80385.1; 707 aa, + strand): SepB. predicted role: biosynthetic, additional; domains CTP_transf_like
- sepC (AVM80386.1; 321 aa, + strand): SepC. predicted role: biosynthetic, additional; domain order NAD_binding_4
- sepD (AVM80387.1; 184 aa, + strand): SepD
- sepE (AVM80388.1; 341 aa, + strand): SepE. predicted role: biosynthetic, additional; domains Glyco_transf_9
- sepF (AVM80389.1; 360 aa, + strand): SepF
- sepG (AVM80390.1; 415 aa, + strand): SepG. predicted role: biosynthetic, additional; domain order Aminotran_5
- sepH (AVM80391.1; 331 aa, + strand): SepH
- sepI (AVM80392.1; 510 aa, + strand): SepI
- sepJ (AVM80393.1; 304 aa, + strand): SepJ
- sepK (AVM80394.1; 423 aa, + strand): SepK. predicted role: transport
- sepL (AVM80395.1; 287 aa, + strand): SepL
- sepM (AVM80396.1; 366 aa, + strand): SepM
- sepN (AVM80397.1; 243 aa, + strand): SepN
- sepO (AVM80398.1; 545 aa, + strand): SepO
- sepP (AVM80399.1; 775 aa, + strand): SepP. predicted role: biosynthetic, additional; domains APH
- sepQ (AVM80400.1; 279 aa, + strand): SepQ

References: PMID 29483275

This cluster makes spicamycin (MIBiG BGC0001774).

Compounds
- spicamycin: C30H51N7O7, 621.3850 Da; SMILES CC(C)CCCCCCCCCCCCC(=O)NCC(=O)N[C@@H]1[C@@H](O)[C@@H](O)[C@@H](NC2=C3N=CNC3=NC=N2)O[C@H]1C(O)CO; bioactivity: cytotoxic; database ids npatlas:NPA04363